MNXR148770: S-adenosyl-L-methionine:protein-C-terminal-S-farnesyl-L-cysteine O-methyltransferase

Reaction: S-adenosyl-L-homocysteine + H(+) + Protein C-terminal S-farnesyl-L-cysteine methyl ester = S-adenosyl-L-methionine + Protein C-terminal S-farnesyl-L-cysteine
Mass and charge balanced.
Compounds:
- S-adenosyl-L-homocysteine (MNXM1102167; chebi:57856), C14H20N6O5S, charge 0, SMILES NC1=NC=NC2=C1N=CN2[C@@H]1O[C@H](CSCC[C@H]([NH3+])C(=O)[O-])[C@@H](O)[C@H]1O
- H(+) (MNXM1; mnx:PROTON), H, charge 1, SMILES [H+]
- Protein C-terminal S-farnesyl-L-cysteine methyl ester (MNXM739084; keggC:C04748), C23H37N3O4S*2, charge 0, SMILES [*][C@H](N)C(=O)N[C@@H]([*])C(=O)N[C@@H](CSC/C=C(\C)CC/C=C(\C)CCC=C(C)C)C(=O)OC
- S-adenosyl-L-methionine (MNXM1363767; chebi:59789), C15H23N6O5S, charge 1, SMILES C[S+](CC[C@H]([NH3+])C(=O)[O-])C[C@H]1O[C@@H](N2C=NC3=C2N=CN=C3N)[C@H](O)[C@@H]1O
- Protein C-terminal S-farnesyl-L-cysteine (MNXM726293; keggC:C04506), C22H35N3O4S*2, charge 0, SMILES [*][C@H](N)C(=O)N[C@@H]([*])C(=O)N[C@@H](CSC/C=C(\C)CC/C=C(\C)CCC=C(C)C)C(=O)O
EC numbers: 2.1.1.100 (protein-S-isoprenylcysteine O-methyltransferase)

The same reaction in each source database:
- KEGG R04496 (S-adenosyl-L-methionine:protein-C-terminal-S-farnesyl-L-cysteine O-methyltransferase): S-Adenosyl-L-methionine + Protein C-terminal S-farnesyl-L-cysteine <=> S-Adenosyl-L-homocysteine + Protein C-terminal S-farnesyl-L-cysteine methyl ester
